Relations of Homo sapiens CORO6 in Comparative Toxicogenomics Database, through Pathway Commons
This database curates links between chemicals and genes. Its gene-to-gene pairs are inferred by rule, often only because both genes are linked to the same chemical, so the cited papers may not show a direct effect.

CORO6 has its expression controlled by INS [PMID 28628672]; TGFB1 [PMID 30165855].
CORO6 has its state changed by ABCC1 [PMID 12018890, 23052202, 26598702]; AQP9 [PMID 15336539, 16968895, 19100828, 23563754, 25953102, 26598702]; CSF3 [PMID 22940758, 26598702]; SLC2A1 [PMID 17064664, 26598702].
CORO6 is affected by 17beta-estradiol [PMID 22574217, 30165855]; 3-isobutyl-1-methyl-7H-xanthine [PMID 28628672]; 4,4'-sulfonyldiphenol [PMID 28628672]; Arsenic Trioxide [PMID 26598702]; DDT [PMID 25014179]; aflatoxin B1 [PMID 30157460]; benzo[a]pyrene [PMID 27901495]; butanal [PMID 26079696]; cisplatin [PMID 27392435]; dexamethasone [PMID 28628672]; diallyl disulfide [PMID 36758788]; ethylparaben [PMID 37690743]; indometacin [PMID 28628672]; ozone [PMID 35430440]; perfluorooctanoic acid [PMID 36326898]; propanal [PMID 26079696]; sulforaphane [PMID 31838189]; sunitinib [PMID 31533062]; temozolomide [PMID 31758290]; triclosan [PMID 30510588]; valproic acid [PMID 25979313, 29154799].